A KEGG organism pathway
Organism: Homo sapiens (human) (Eukaryotes > Animals > Mammals > Primates)

[Interactions and regulation]
- RET/CCDC6/NCOA4 acts indirectly on HRAS/KRAS/NRAS.
- HRAS/KRAS/NRAS activates BRAF.
- BRAF activates MAP2K1/MAP2K2 by phosphorylation.
- MAP2K1/MAP2K2 activates MAPK1/MAPK3 by phosphorylation.
- TFG group (TFG, NTRK1, TPM3, TPR) acts indirectly on HRAS/KRAS/NRAS.
- PPARG/PAX8 binds RXRA/RXRB/RXRG.
- TP53 has lost its interaction with CDKN1A, GADD45G/GADD45A/GADD45B, BAX, BAK1, DDB2 and POLK.
- CTNNB1 dissociates from CDH1.
- CTNNB1 activates LEF1 group (LEF1, TCF7, TCF7L2, TCF7L1).
- LEF1 group induces expression of MYC and CCND1.

[Genes]
- CDKN1A (1026): cyclin dependent kinase inhibitor 1A [K06625]
- TFG (10342): trafficking from ER to golgi regulator [K09292]
- GADD45G (10912): growth arrest and DNA damage inducible gamma [K04402]
- CTNNB1 (1499): catenin beta 1 [K02105]
- DDB2 (1643): damage specific DNA binding protein 2 [K10140]
- GADD45A (1647): growth arrest and DNA damage inducible alpha [K04402]
- HRAS (3265): HRas proto-oncogene, GTPase [K02833]
- KRAS (3845): KRAS proto-oncogene, GTPase [K07827]
- MYC (4609): MYC proto-oncogene, bHLH transcription factor [K04377]
- GADD45B (4616): growth arrest and DNA damage inducible beta [K04402]
- NRAS (4893): NRAS proto-oncogene, GTPase [K07828]
- NTRK1 (4914): neurotrophic receptor tyrosine kinase 1 [K03176; EC 2.7.10.1]
- LEF1 (51176): lymphoid enhancer binding factor 1 [K04492]
- POLK (51426): DNA polymerase kappa [K03511; EC 2.7.7.7]
- PPARG (5468): peroxisome proliferator activated receptor gamma [K08530]
- MAPK1 (5594): mitogen-activated protein kinase 1 [K04371; EC 2.7.11.24]
- MAPK3 (5595): mitogen-activated protein kinase 3 [K04371; EC 2.7.11.24]
- MAP2K1 (5604): mitogen-activated protein kinase kinase 1 [K04368; EC 2.7.12.2]
- MAP2K2 (5605): mitogen-activated protein kinase kinase 2 [K04369; EC 2.7.12.2]
- BAK1 (578): BCL2 antagonist/killer 1 [K14021]
- BAX (581): BCL2 associated X, apoptosis regulator [K02159]
- CCND1 (595): cyclin D1 [K04503]
- RET (5979): ret proto-oncogene [K05126; EC 2.7.10.1]
- RXRA (6256): retinoid X receptor alpha [K08524]
- RXRB (6257): retinoid X receptor beta [K08525]
- RXRG (6258): retinoid X receptor gamma [K08526]
- BRAF (673): B-Raf proto-oncogene, serine/threonine kinase [K04365; EC 2.7.11.1]
- TCF7 (6932): transcription factor 7 [K02620]
- TCF7L2 (6934): transcription factor 7 like 2 [K04491]
- TP53 (7157): tumor protein p53 [K04451]
- TPM3 (7170): tropomyosin 3 [K09290]
- TPR (7175): translocated promoter region, nuclear basket protein [K09291]
- PAX8 (7849): paired box 8 [K09293]
- CCDC6 (8030): coiled-coil domain containing 6 [K09288]
- NCOA4 (8031): nuclear receptor coactivator 4 [K09289]
- TCF7L1 (83439): transcription factor 7 like 1 [K04490]
- CDH1 (999): cadherin 1 [K05689]

Name of this pathway: Thyroid cancer - Homo sapiens (human)
KEGG pathway hsa05216
Class: Human Diseases > Cancer: specific types

Thyroid cancer is the most common endocrine malignancy and accounts for the majority of endocrine cancer- related deaths each year. More than 95% of thyroid carcinomas are derived from follicular cells. Their behavior varies from the indolent growing, well-differentiated papillary and follicular carcinomas (PTC and FTC, respectively) to the extremely aggressive undifferentiated carcinoma (UC). Somatic rearrangements of RET and TRK are almost exclusively found in PTC and may be found in early stages. The most distinctive molecular features of FTC are the prominence of aneuploidy and the high prevalence of RAS mutations and PAX8-PPAR{gamma} rearrangements. p53 seems to play a crucial role in the dedifferentiation process of thyroid carcinoma.

[Network elements]
- RET fusion kinase to RAS-ERK signaling pathway (N00008): RET* -> RAS -> RAF -> MEK -> ERK
- TRK fusion kinase to RAS-ERK signaling pathway (N00009): TRK* -> RAS -> RAF -> MEK -> ERK
- Mutation-activated KRAS/NRAS to ERK signaling pathway (N00012): (KRAS*,NRAS*) -> RAF -> MEK -> ERK -> CCND1
- Mutation-activated BRAF to ERK signaling pathway (N00013): BRAF* -> MEK -> ERK
- CDH1-reduced expression to beta-catenin signaling pathway (N00061): CDH1* // CTNNB1 -> TCF/LEF => (MYC,CCND1)
- Mutation-inactivated TP53 to transcription (N00115): TP53* // (CDKN1A,GADD45,BAX,BAK1,DDB2,POLK)
- PAX8-PPARG fusion to PPARG-mediated transcription (N00126): PAX8-PPARG -| (RXR+PPARG)

[Diseases]
- Thyroid cancer (H00032)

[Drugs]
- Sorafenib tosylate (USAN); Vandetanib (JAN/USAN/INN); Sorafenib (USAN/INN); Lenvatinib (USAN/INN); Lenvatinib mesylate (USAN); Trametinib dimethyl sulfoxide (JAN/USAN); Binimetinib (JAN/USAN/INN); Encorafenib (JAN/USAN/INN); Selpercatinib (JAN/USAN/INN)

[Related pathways]
- PPAR signaling pathway; MAPK signaling pathway; p53 signaling pathway; Wnt signaling pathway; Adherens junction

[References]
- Kondo T et al. Pathogenetic mechanisms in thyroid follicular-cell neoplasia. Nat Rev Cancer 6:292-306 (2006) doi:10.1038/nrc1836
- Chiloeches A and Marais R. Is BRAF the Achilles' Heel of thyroid cancer? Clin Cancer Res 12:1661-4 (2006) doi:10.1158/1078-0432.CCR-06-0051
- Reddi HV et al. The paired box-8/peroxisome proliferator-activated receptor-gamma oncogene in thyroid tumorigenesis. Endocrinology 148:932-5 (2007) doi:10.1210/en.2006-0926
- Santoro M et al. RET/PTC activation in papillary thyroid carcinoma: European Journal of Endocrinology Prize Lecture. Eur J Endocrinol 155:645-653 (2006) doi:10.1530/eje.1.02289
- Pierotti MA and Greco A. Oncogenic rearrangements of the NTRK1/NGF receptor. Cancer Lett 232:90-8 (2006) doi:10.1016/j.canlet.2005.07.043
- Sobrinho-Simoes M et al. Molecular pathology of well-differentiated thyroid carcinomas. Virchows Arch 447:787-93 (2005) doi:10.1007/s00428-005-0065-5
- Gimm O. Thyroid cancer. Cancer Lett 163:143-56 (2001) doi:10.1016/S0304-3835(00)00697-2
- Williams D. Cancer after nuclear fallout: lessons from the Chernobyl accident. Nat Rev Cancer 2:543-9 (2002) doi:10.1038/nrc845
